Caption: Putative fructose and mannose metabolic pathway of D.officinale. Putative fructose and mannose metabolism of D.officinale was constructed based on KEGG annotation. A total of 135 unigenes were involved in the metabolic pathway. These unigenes were distributed in the rectangular boxes in the figure.
Paper: Transcriptome Analysis of Dendrobium officinale and its Application to the Identification of Genes Associated with Polysaccharide Synthesis. Jianxia Zhang, et al. Front Plant Sci. 2016;7:5. PMC4742539, F5
Pathway figure: Putative fructose and mannose metabolic pathway of D.officinale
